MNXR154399: R 3 Hydroxyacid Acyl CoA Synthetase Phenyl C50

Reaction: 3 Hydroxy 5 phenylpentanoic acic + ATP + CoA = 3 Hydroxyphenylpentanoyl CoA + diphosphate + AMP
Not balanced or not checked.

The same reaction in each source database:
- BiGG ACSPHACP50 (R 3 Hydroxyacid Acyl CoA Synthetase Phenyl C50): AMP C10H12N5O7P + Diphosphate + 3 Hydroxyphenylpentanoyl CoA = ATP C10H12N5O13P3 + Coenzyme A + 3 Hydroxy 5 phenylpentanoic acic
